Ortholog: centrosomal protein CEP95
KEGG ortholog K16544
Symbol: CEP95

Functional classification
* KEGG Orthology (KO) > Brite Hierarchies > Protein families: genetic information processing > Chromosome and associated proteins
* Chromosome and associated proteins > Eukaryotic type > Centrosome formation proteins > Pericentriolar materials (PCM) > Other PCM proteins

Genes in model organisms
* Homo sapiens (human): CEP95
* Mus musculus (house mouse): Cep95
* Rattus norvegicus (rat): Cep95

References
* Jakobsen L et al. Novel asymmetrically localizing components of human centrosomes identified by complementary proteomics methods. EMBO J 30:1520-35 (2011) PMID:21399614
